L-Octanoylcarnitine
KEGG compound C02838

Properties:
* Formula: C15H29NO4
* Exact mass: 287.2097
* Mol weight: 287.39

Reactions:
* Octanoyl-CoA + L-Carnitine <=> CoA + L-Octanoylcarnitine (R03779, EC 2.3.1.137)

Classification:
* Lipids > FA  Fatty acyls > FA07 Fatty esters > FA0707 Fatty acyl carnitines

Cross-references:
* PubChem: 5780
* LIPIDMAPS: LMFA07070002
* PDB-CCD: OCB[PDBj]
* NIKKAJI: J513.375K
